UMP biosynthesis via de novo pathway in Solibacter usitatus (strain Ellin6076)

Class: Pyrimidine metabolism

Member: Putative dihydroorotate dehydrogenase A (fumarate), gene pyrD (Acid_4402), UniProt Q01YA2, EC 1.3.98.1
  (S)-dihydroorotate + fumarate = orotate + succinate [RHEA:30059]
  Cofactors: FMN
  Location: Cytoplasm
  Function: Catalyzes the conversion of dihydroorotate to orotate with fumarate as the electron acceptor.

Sub-pathway: (S)-dihydroorotate from bicarbonate
Step 2 of 3: Aspartate carbamoyltransferase catalytic subunit, gene pyrB (Acid_5512), UniProt Q01V56, EC 2.1.3.2
  carbamoyl phosphate + L-aspartate = N-carbamoyl-L-aspartate + phosphate + H(+) [RHEA:20013]
  Function: Catalyzes the condensation of carbamoyl phosphate and aspartate to form carbamoyl aspartate and inorganic phosphate, the committed step in the de novo pyrimidine nucleotide biosynthesis pathway.
  Evidence for the pathway: by sequence model
Step 3 of 3: Dihydroorotase, gene pyrC (Acid_5513), UniProt Q01V55, EC 3.5.2.3
  (S)-dihydroorotate + H2O = N-carbamoyl-L-aspartate + H(+) [RHEA:24296]
  Cofactors: Zn(2+)
  Evidence for the pathway: by sequence model
